Schematic model illustrating multiple signaling pathways in regulating StAR gene transcription
Regulation of the steroidogenic acute regulatory protein gene expression: present and future perspectives. Pulak R. Manna, et al. Mol Hum Reprod. 2009 Jun;15(6):321-333. PMC2676994, Figure 1

A schematic model illustrating multiple signaling pathways in regulating StAR gene transcription. The interaction of trophic hormones [luteinizing hormone(LH)/adrenocorticotropic hormone(ACTH)] with specific membrane receptors results in the activation of coupled G proteins (G), which in turn activates membrane-associated adenylyl cyclase (AC) that catalyzes cAMP formation from ATP. cAMP then activates protein kinase A (PKA), which results in the phosphorylation of a number of transcription factors. The concerted action of multiple transcription factors, and their interaction with most, if not all, of the cis-regulatory elements, appears to be involved in regulating StAR gene expression. cAMP-dependent mechanisms predominantly regulate StAR expression and steroidogenesis in steroidogenic tissue. The PKC pathway is involved in regulating transcription of the StAR gene. Ca2+signaling has been shown to be effectively involved in modulating trophic hormone-stimulated steroidogenesis. Epidermal growth factor (EGF), insulin-like growth factor (IGF), prolactin (PRL), gonadotrophin-releasing hormone (GnRH) and macrophage-derived factors (MDFs) bind to specific membrane receptors (R), activate a cascade of protein kinases (Ras/Raf/others; MAPK/ERK) and have been demonstrated to function in the regulation of StAR expression and steroid biosynthesis.

Possible Homo sapiens genes, matched automatically to the figure's text: PRL, EGF, SP1
